NUAK1 (NUAK family kinase 1)
Homo sapiens, iPTMnet

Substrates (phosphorylation sites) (5):
- PPP1R12A (protein phosphatase 1 regulatory subunit 12A): S445 (RLIMS-P); S445 (SIGNOR); S472 (SIGNOR); S910 (SIGNOR); S445 (UniProt); S472 (UniProt); S910 (UniProt); PMID 24171924, 20354225, 18669648
- LATS1 (large tumor suppressor kinase 1): S464 (neXtProt); S464 (SIGNOR); S464 (UniProt); PMID 19927127, 18669648
- TP53 (tumor protein p53): S15 (neXtProt); S392 (neXtProt); S15 (SIGNOR); S392 (SIGNOR); S15 (UniProt); S392 (UniProt); PMID 21317932, 10570149, 10884347
- CDKN1A (cyclin dependent kinase inhibitor 1A): S146 (UniProt); PMID 10753973
- CASP6 (caspase 6): S257 (HPRD); S257 (neXtProt); S257 (UniProt); PMID 15273717
